Putative dTDP-4-dehydrorhamnose 3,5-epimerase (strM, UniProt B1W374)

Organism: not recorded

Reactions catalysed
4,6-Dideoxy-4-oxo-dTDP-D-glucose <=> dTDP-4-dehydro-β-L-rhamnose